Reaction: 8 PMF (MNXM01) [side 1] + 2 cytochrome-C-ox (MNXM11246) [side 2] + 2 H2O (WATER) [side 2] = 8 PMF (MNXM01) [side 2] + 2 cytochrome-C-red (MNXM11247) [side 2] + O2 (MNXM735438) [side 2]
Not balanced or not checked. Transport between compartments.

The same reaction in each source database:
- ModelSEED: 0.5 O2 [inside] + 4 H+ [inside] + cytochrome-C-red [inside] = H2O [inside] + 4 H+ [outside] + cytochrome-C-ox [inside]
- ModelSEED: 0.5 O2 [inside] + 6 H+ [inside] + Cytochrome-C-red [inside] = H2O [inside] + 4 H+ [outside] + Cytochrome-C-ox [inside]

Names: rbs_220; cytochrome-c oxidase (2 protons translocated)

Source identifiers: ModelSEED rxn11082, ModelSEED rxn14416
MetaNetX MNXR136467
